MNXR101109: Transport into the mitochondria (carnitine)

Reaction: Alpha-Linolenyl carnitine (MNXM1372416) [side 1] = Alpha-Linolenyl carnitine (MNXM1372416) [side 2]
Mass and charge balanced. Transport between compartments.
Compounds:
- Alpha-Linolenyl carnitine (MNXM1372416; chebi:185041), C25H43NO4, charge 0, SMILES CC/C=C\C/C=C\C/C=C\CCCCCCCC(=O)O[C@@H](CCC(=O)[O-])[N+](C)(C)C

The same reaction in each source database:
- BiGG LNLNCACRNt (Transport into the mitochondria (carnitine)): Alpha-linolenyl carnitine [mitochondrion] = Alpha-linolenyl carnitine [cytosol]
- VMH LNLNCACRNt: alpha-linolenyl carnitine [cytosol] => alpha-linolenyl carnitine [mitochondrion]
